A drug

[Properties]
- Formula: C17H25NO4
- Exact mass: 307.1784
- Mol weight: 307.38

[Efficacy]
- Mydriatic, Cardiotonic, Dopamine receptor agonist

[Targets]
- DRD1
- DRD2

[Pathways of the targets]
- Calcium signaling pathway (hsa04020)
- Neuroactive ligand-receptor interaction (hsa04080)
- Dopaminergic synapse (hsa04728)

[Class]
- Cardiovascular agent
- DG01703  Cardiotonic
- DG01699  Catecholamine cardiotonic
- Neuropsychiatric agent
- DG01472  Dopamine agonist

Name of this drug: Ibopamine (USAN/INN)
KEGG drug D04488

[Classification]
- Anatomical Therapeutic Chemical (ATC) classification > C CARDIOVASCULAR SYSTEM > C01 CARDIAC THERAPY > C01C CARDIAC STIMULANTS EXCL. CARDIAC GLYCOSIDES > C01CA Adrenergic and dopaminergic agents > C01CA16 Ibopamine
- Anatomical Therapeutic Chemical (ATC) classification > S SENSORY ORGANS > S01 OPHTHALMOLOGICALS > S01F MYDRIATICS AND CYCLOPLEGICS > S01FB Sympathomimetics excl. antiglaucoma preparations > S01FB03 Ibopamine
- Drug groups > Cardiovascular agent > DG01703  Cardiotonic > DG01699  Catecholamine cardiotonic > DG00223  Ibopamine
- Drug groups > Neuropsychiatric agent > DG01472  Dopamine agonist > DG00223  Ibopamine
- Target-based classification of drugs > G Protein-coupled receptors > Rhodopsin family > Dopamine > DRD1
- Target-based classification of drugs > G Protein-coupled receptors > Rhodopsin family > Dopamine > DRD2

[Comment]
- Dopamine derivative
- ATC code: C01CA16 S01FB03
- Chemical structure group: DG00223

[Cross-references]
- CAS: 66195-31-1
- PubChem: 47206336
- LigandBox: D04488
- J-GLOBAL: J18.921I
